Regulon: TauR regulon
Species: Delftia acidovorans SPH-1
Database: RegPrecise 3
Biological process: Taurine utilization
Effector: Taurine
Regulator family: GntR/MocR
Regulator locus tag: Daci_2022, Daci_5672
Regulog: TauR - Comamonadaceae
Regulator type: Transcription factor
Size: 10 genes in 3 operons
Method: comparative genomics reconstruction; positions are relative to the first gene's start codon

Regulated operons:
- odpA-oppB-oppC-oppD-oppF-COG1574-COG0523. Site: CTGGCTCCTA-(13)-GTGGCCCCCG at -112 (score 6.3). Genes: odpA (Daci_5671): Oligopeptide ABC transporter, periplasmic oligopeptide-binding protein OppA (TC 3.A.1.5.1); oppB (Daci_5670): Oligopeptide transport system permease protein OppB (TC 3.A.1.5.1); oppC (Daci_5669): Oligopeptide transport system permease protein OppC (TC 3.A.1.5.1); oppD (Daci_5668): Oligopeptide transport ATP-binding protein OppD (TC 3.A.1.5.1); oppF (Daci_5667): Oligopeptide transport ATP-binding protein OppF (TC 3.A.1.5.1); COG1574 (Daci_5666): Amidohydrolase; COG0523 (Daci_5665): Cobalamin synthesis protein/P47K.
- tauY. Site: CTGGCTCTAT-(13)-GTGGCGCTAA at -172 (score 7.4). Genes: tauY (Daci_2019): Taurine dehydrogenase, large subunit.
- tauX-gabP. Site: CTGGACCTAA-(13)-CTGGTTCTAA at -144 (score 8.2). Genes: tauX (Daci_2020): Putative small subunit of taurine dehydrogenase; gabP (Daci_2021): Gamma-aminobutyrate permease.
